Mx1: innate immunity interactions
Curated in InnateDB. Organism: Mus musculus.

BLM physically interacts with Mx1 (physical interaction). two hybrid, PMID 11716541
BRD7 physically interacts with Mx1 (physical interaction). two hybrid, PMID 11716541
CASP8AP2 physically interacts with Mx1 (physical interaction). two hybrid, PMID 11716541
Complex of 4 interactors (physical association; Mx1 dna). electrophoretic mobility supershift assay, fibroblast, embryonic fibroblast cell line, PMID 20943654
Complex of 45 interactors (physical association; Oasl1 dna, Irf7 dna, Fgl2 dna, Ccl5 dna, Edil3 dna, Hist1h2bb dna, Il10 dna, Rsad2 dna, Ccrn4l dna, Mx1 dna, Cd72 dna, Ifih1 dna, Cmpk2 dna, Zfp583 dna, Cbr2 dna, Oas3 dna, Mx2 dna, Gpr85 dna, Ifi27l2a dna, Bank1 dna, Olfr1230 dna, Oasl2 dna, Il27 dna, Stard6 dna, Ddx60 dna, Ddhd1 dna, Nusap1 dna, Nt5c3 dna, Rtp4 dna, Mrto4 dna, Cenpw dna, Htr2a dna, Siglec1 dna, Fbxo39 dna, Rad51 dna, Usp18 dna, Cdkn2c dna, Rdh14 dna, Plk1 dna, Ddx58 dna, Gm5129 dna, Dhx58 dna). chromatin immunoprecipitation assay, macrophage, bone marrow, PMID 22982991
DAXX physically interacts with Mx1 (physical interaction). two hybrid, PMID 11716541
GMEB1 physically interacts with Mx1 (physical interaction). two hybrid, PMID 11716541
PIAS1 physically interacts with Mx1 (physical interaction). two hybrid, PMID 11716541
SP100 physically interacts with Mx1 (physical interaction). two hybrid, PMID 11716541
SUMO1 physically interacts with Mx1 (physical interaction). two hybrid, PMID 11716541
Setdb2 interacts with Mx1 (physical association; Mx1 dna). chromatin immunoprecipitation assay, macrophage, bone marrow-derived macrophage, PMID 26709698
TDG physically interacts with Mx1 (physical interaction). two hybrid, PMID 11716541
TOPORS physically interacts with Mx1 (physical interaction; Mx1 as enzyme). two hybrid, PMID 11716541
UBA2 physically interacts with Mx1 (physical interaction). two hybrid, PMID 11716541